# DRD1 (dopamine receptor D1)

Organism: Homo sapiens
Source: PhosphoSitePlus regulatory sites

Modified sites with a known effect (10):
- T244 phosphorylation: HAKNCQTtTGNGKPV | domain 7tm_1 | function: molecular association, regulation | protein binding: ARR3 (induced) | PMID 32503917
- T245 phosphorylation: AKNCQTTtGNGKPVE | domain 7tm_1 | function: molecular association, regulation | protein binding: ARR3 (induced) | PMID 32503917
- S254 phosphorylation: NGKPVECsQPESSFK | domain 7tm_1 | function: molecular association, regulation | protein binding: ARR3 (induced) | PMID 32503917
- S258 phosphorylation: VECSQPEsSFKMSFK | domain 7tm_1 | function: molecular association, regulation | process: signaling pathway regulation | protein binding: G-alpha(s) (disrupted); ARR3 (induced) | note: ERK1/2 activation | PMID 32503917
- S259 phosphorylation: ECSQPESsFKMSFKR | domain 7tm_1 | function: molecular association, regulation | process: signaling pathway regulation | protein binding: G-alpha(s) (disrupted); ARR3 (induced) | note: ERK1/2 activation | PMID 32503917
- S263 phosphorylation: PESSFKMsFKRETKV | domain 7tm_1 | process: signaling pathway regulation | note: ERK1/2 and Src activation | PMID 32503917
- T360 phosphorylation: ATNNAIEtVSINNNG | function: receptor desensitization, altered; receptor internalization, altered | PMID 11773080
- T428 phosphorylation: SVILDYDtDVSLEKI | function: molecular association, regulation | process: signaling pathway regulation | protein binding: G-alpha(s) (induced); ARR3 (induced) | note: ERK1/2 activation | PMID 32503917
- S431 phosphorylation: LDYDTDVsLEKIQPI | function: molecular association, regulation | process: signaling pathway regulation | protein binding: G-alpha(s) (induced); ARR3 (induced) | note: ERK1/2 activation | PMID 32503917
- T439 phosphorylation: LEKIQPItQNGQHPT | function: molecular association, regulation | process: signaling pathway regulation | protein binding: G-alpha(s) (induced); ARR3 (induced) | note: ERK1/2 activation | PMID 32503917

Protein type: GPCR, family 1; Membrane protein, integral; Membrane protein, multi-pass; Receptor, GPCR
UniProt: P21728
